Pathway: heme O biosynthesis
Organism: Flavobacterium johnsoniae (strain ATCC 17061 / DSM 2064 / JCM 8514 / BCRC 14874 / CCUG 350202 / NBRC 14942 / NCIMB 11054 / UW101) (Cytophaga johnsonae)

Class: Porphyrin-containing compound metabolism

Sub-pathway: heme O from protoheme
Step 1 of 1: Protoheme IX farnesyltransferase, gene ctaB (Fjoh_1658), UniProt A5FJD0, EC 2.5.1.141
  heme b + (2E,6E)-farnesyl diphosphate + H2O = Fe(II)-heme o + diphosphate [RHEA:28070]
  Location: Cell inner membrane; Multi-pass membrane protein
  Function: Converts heme B (protoheme IX) to heme O by substitution of the vinyl group on carbon 2 of heme B porphyrin ring with a hydroxyethyl farnesyl side group.
  Evidence for the pathway: by sequence model
